Regulated entity: ZNF148
Type: protein
Organism: Homo sapiens
Identifier: Q9UQR1
Protein name: Zinc finger protein 148

Curated causal relations that act on it:
ATM (Serine-protein kinase ATM) up-regulates ZNF148 by phosphorylation at Ser202 (GEKPFQCsQCDMRFI).
  Evidence (PMID 17560543; Homo sapiens): Here we found that zbp-89 is phosphorylated by atm kinase in vitro and in vivo. Disruption of the atm phosphorylation motif (202)sq within the zinc finger domain of zbp-89 attenuated its ability to enhance p21(waf1) activation by butyrate. Moreover, disruption of the atm phosphorylation site abrogated the ability of zbp-89 to potentiate butyrate induction of endogenous p21(waf1) expression.